Text mining of the figure suggests these Homo sapiens genes: CCR4, CCR6, STAT3, TNF, AHR, CCR10

Caption: The article by Ding and colleagues in the current issue shows that constitutive hyperexpression of STAT3 in mouse CD4+ T cells is sufficient to promote psoriasis-like skin disease, psoriasis-like arthritis and enthesopathy. Taken together with other data, the results suggest a model in which constitutive expression of STAT3, with or without IL-6 signaling, promotes an inflammatory environment including IL-1, TGFβ and IL-23 that promotes development and differentiation of Th17 cells (upper pathway). The same conditions in the presence of TNFα and IL-23 lead to the sustained development of Th22 T cells (lower pathway). Th17 cells express characteristic transcription factors, STAT3 and RORᵧt; chemokine receptors, CCR4 and CCR6; and cytokines IL-17a, IL-17f, IL-22 and IL-21. Collectively, these promote development of a psoriasis-like arthritis and individuals with higher STAT3 transcriptional activity are more susceptible to joint disease (upper pathway). Th22 cells express canonical transcription factors, STAT3, NF-kB and aryl hydrocarbon receptor (AhR); chemokine receptors, CCR4, CCR6 and CCR10; and cytokines, IL-22, TNF, IL-13 and IL-26. Collectively, these promote development of skin psoriasis and individuals with high STAT3 transcriptional activity are more likely to develop skin disease (lower pathway).
Paper: STATus of STAT3 in Psoriatic Arthritis. John D. Mountz. Arthritis Rheumatol. 2018 Jun;70(6):801-804. PMC5984668, Figure 1
Pathway figure: STATus of STAT3 in Psoriatic Arthritis
